Organism: Salmonella schwarzengrund (strain CVM19633)

Regulator: Arginine repressor, gene argR (SeSA_A3552), UniProt B4TWL0
  Location: Cytoplasm
  Function: Regulates arginine biosynthesis genes.

Sub-pathway: L-ornithine from N(2)-acetyl-L-ornithine (linear)
Step 1 of 1: Acetylornithine deacetylase, gene argE (SeSA_A4330), UniProt B4TQH3, EC 3.5.1.16
  N(2)-acetyl-L-ornithine + H2O = L-ornithine + acetate [RHEA:15941]
  Cofactors: Zn(2+), Co(2+), glutathione
  Location: Cytoplasm
  Evidence for the pathway: by sequence model

Sub-pathway: L-arginine from L-ornithine and carbamoyl phosphate
Step 2 of 3: Argininosuccinate synthase, gene argG (SeSA_A3480), UniProt B4TWE1, EC 6.3.4.5
  L-citrulline + L-aspartate + ATP = 2-(N(omega)-L-arginino)succinate + AMP + diphosphate + H(+) [RHEA:10932]
  Location: Cytoplasm
  Evidence for the pathway: by sequence model
Step 3 of 3: Argininosuccinate lyase, gene argH (SeSA_A4333), UniProt B4TQH6, EC 4.3.2.1
  2-(N(omega)-L-arginino)succinate = fumarate + L-arginine [RHEA:24020]
  Location: Cytoplasm
  Evidence for the pathway: by sequence model

Sub-pathway: N(2)-acetyl-L-ornithine from L-glutamate
Step 2 of 4: Acetylglutamate kinase, gene argB (SeSA_A4332), UniProt B4TQH5, EC 2.7.2.8
  N-acetyl-L-glutamate + ATP = N-acetyl-L-glutamyl 5-phosphate + ADP [RHEA:14629]
  Location: Cytoplasm
  Evidence for the pathway: by sequence model

Pathway: L-arginine biosynthesis (amino-acid biosynthesis) in Salmonella schwarzengrund (strain CVM19633).
